SNX3 (Homo sapiens): relations recorded in Comparative Toxicogenomics Database
Pathway Commons computed the links between genes from records about chemicals. Many just mean that two genes share a chemical or a treatment in the cited papers.

SNX3 has its expression controlled by FGF2 [PMID 37664457]; RGS2 [PMID 34170685].
SNX3 has its state changed by AQP7 [PMID 11972053, 32406909]; AQP9 [PMID 11972053, 19341753, 32406909]; AS3MT [PMID 28537708, 32406909]; CTSL [PMID 23968587, 32406909]; GSTO1 [PMID 16930657, 32406909]; PNP [PMID 12928150, 19248796, 32406909]; SLCO1B1 [PMID 16479312, 32406909].
SNX3 is affected by 17beta-estradiol [PMID 22217510]; Bisphenol B [PMID 34186270]; acrolein [PMID 32699268]; acrylamide [PMID 32763439]; alpha-pinene [PMID 32699268]; arsenite(3-) [PMID 32406909]; bisphenol A [PMID 37567409]; bisphenol F [PMID 34186270]; cadmium dichloride [PMID 24527689]; chloropicrin [PMID 26352163]; cisplatin [PMID 27392435]; cobalt dichloride [PMID 19376846]; copper(II) sulfate [PMID 19549813]; ivermectin [PMID 32959892]; norethisterone acetate [PMID 22217510]; ozone [PMID 32699268]; perfluorooctanoic acid [PMID 26879310]; valproic acid [PMID 19101580, 23179753, 25979313, 28001369]; volatile organic compound [PMID 32699268].
SNX3 is in a complex with G3BP1.